Carbon fixation in photosynthetic organisms

30 reactions in ModelSEED biochemistry, ordered through shared intermediates.

1. (S)-malate:NAD+ oxidoreductase (decarboxylating) (rxn00159): NAD + L-Malate <=> NADH + CO2 + Pyruvate. EC 1.1.1.38, 1.1.1.39
2. ATP:pyruvate,phosphate phosphotransferase (rxn00151): ATP + Phosphate + Pyruvate <=> PPi + AMP + Phosphoenolpyruvate + H+. EC 2.7.9.1; dG'0 3.9 +/- 1.5 kcal/mol (openTECR)
3. phosphate:oxaloacetate carboxy-lyase (adding phosphate;phosphoenolpyruvate-forming) (rxn00251): H2O + CO2 + Phosphoenolpyruvate => Phosphate + Oxaloacetate + H+. EC 4.1.1.31
4. ATP:oxaloacetate carboxy-lyase (transphosphorylating;phosphoenolpyruvate-forming) (rxn00247): ATP + Oxaloacetate <=> ADP + CO2 + Phosphoenolpyruvate. EC 4.1.1.49
5. (S)-Malate:NADP+ oxidoreductase(oxaloacetate-decarboxylating) (rxn00161): NADP + L-Malate <=> NADPH + CO2 + Pyruvate. EC 1.1.1.40
6. L-Alanine:2-oxoglutarate aminotransferase (rxn00191): 2-Oxoglutarate + L-Alanine <=> Pyruvate + L-Glutamate. EC 2.6.1.2; dG'0 0.2 +/- 0.2 kcal/mol (openTECR)
7. L-Aspartate:2-oxoglutarate aminotransferase (rxn00260): 2-Oxoglutarate + L-Aspartate <=> L-Glutamate + Oxaloacetate. EC 2.6.1.1; dG'0 1.1 +/- 0.1 kcal/mol (openTECR)
8. (S)-malate:NAD+ oxidoreductase (rxn00248): NAD + L-Malate <=> NADH + Oxaloacetate + H+. EC 1.1.1.299, 1.1.1.37; dG'0 5.6 +/- 1.1 kcal/mol (openTECR)
9. (S)-malate:NADP+ oxidoreductase (rxn00249): NADP + L-Malate <=> NADPH + Oxaloacetate + H+. EC 1.1.1.299, 1.1.1.82; dG'0 5.9 +/- 1.5 kcal/mol (dGPredictor)
10. D-Fructose-1,6-bisphosphate 1-phosphohydrolase (rxn00549): H2O + D-fructose-1,6-bisphosphate => Phosphate + D-fructose-6-phosphate. EC 3.1.3.11; dG'0 -2.7 +/- 1.1 kcal/mol (openTECR)
11. D-fructose-6-phosphate D-erythrose-4-phosphate-lyase (adding phosphate; acetyl-phosphate-forming) (rxn00548): Phosphate + D-fructose-6-phosphate => H2O + Acetylphosphate + D-Erythrose4-phosphate. EC 4.1.2.22; dG'0 -10.2 +/- 0.5 kcal/mol (eQuilibrator)
12. Sedoheptulose 1,7-bisphosphate D-glyceraldehyde-3-phosphate-lyase (rxn01334): Sedoheptulose 1,7-bisphosphate <=> Glycerone-phosphate + D-Erythrose4-phosphate. EC 4.1.2.-, 4.1.2.13; dG'0 4.1 +/- 0.7 kcal/mol (eQuilibrator)
13. D-fructose-1,6-bisphosphate D-glyceraldehyde-3-phosphate-lyase (glycerone-phosphate-forming) (rxn00786): D-fructose-1,6-bisphosphate <=> Glycerone-phosphate + Glyceraldehyde3-phosphate. EC 4.1.2.13; dG'0 5.6 +/- 0.5 kcal/mol (openTECR)
14. D-glyceraldehyde-3-phosphate aldose-ketose-isomerase (rxn00747): Glyceraldehyde3-phosphate <=> Glycerone-phosphate. EC 5.3.1.1; dG'0 -1.9 +/- 0.1 kcal/mol (openTECR)
15. ATP:sedoheptulose 7-phosphate (rxn01344): ATP + Volemulose <=> ADP + H+ + Sedoheptulose7-phosphate. EC 2.7.1.14; dG'0 -4.7 +/- 0.6 kcal/mol (eQuilibrator)
16. Sedoheptulose-7-phosphate:D-glyceraldehyde-3-phosphate glycolaldehyde transferase (rxn01200): Glyceraldehyde3-phosphate + Sedoheptulose7-phosphate <=> ribose-5-phosphate + D-Xylulose5-phosphate. EC 2.2.1.1; dG'0 0.3 +/- 0.3 kcal/mol (openTECR)
17. D-ribose-5-phosphate aldose-ketose-isomerase (rxn00777): ribose-5-phosphate <=> D-Ribulose5-phosphate. EC 5.3.1.6; dG'0 0.7 +/- 0.3 kcal/mol (openTECR)
18. ATP:D-ribulose-5-phosphate 1-phosphotransferase (rxn01111): ATP + D-Ribulose5-phosphate <=> ADP + H+ + D-Ribulose 1,5-bisphosphate. EC 2.7.1.19; dG'0 -3.1 +/- 1.5 kcal/mol (dGPredictor)
19. 3-phospho-D-glycerate carboxy-lyase (dimerizing; D-ribulose-1,5-bisphosphate-forming) (rxn00018): H2O + CO2 + D-Ribulose 1,5-bisphosphate <=> 2 H+ + 2 3-Phosphoglycerate. EC 4.1.1.39
20. ATP:3-phospho-D-glycerate 1-phosphotransferase (rxn01100): ATP + 3-Phosphoglycerate <=> ADP + 1,3-Bisphospho-D-glycerate. EC 2.7.2.3; dG'0 4.9 +/- 0.3 kcal/mol (openTECR)
21. D-glyceraldehyde-3-phosphate:NAD+ oxidoreductase (phosphorylating) (rxn00781): NAD + Phosphate + Glyceraldehyde3-phosphate <=> NADH + H+ + 1,3-Bisphospho-D-glycerate. EC 1.2.1.12, 1.2.1.59; dG'0 0.5 +/- 0.6 kcal/mol (openTECR)
22. D-glyceraldehyde-3-phosphate:NADP+ oxidoreductase (phosphorylating) (rxn00782): NADP + Phosphate + Glyceraldehyde3-phosphate <=> NADPH + H+ + 1,3-Bisphospho-D-glycerate. EC 1.2.1.13, 1.2.1.59; dG'0 0.3 +/- 1.5 kcal/mol (dGPredictor)
23. Sedoheptulose 1,7-bisphosphate 1-phosphohydrolase (rxn01345): H2O + Sedoheptulose 1,7-bisphosphate => Phosphate + Sedoheptulose7-phosphate. EC 3.1.3.11, 3.1.3.37; dG'0 -4.2 +/- 0.8 kcal/mol (eQuilibrator)
24. Sedoheptulose-7-phosphate:D-glyceraldehyde-3-phosphate glycolaldehyde transferase (rxn15228): Glyceraldehyde3-phosphate + Sedoheptulose7-phosphate <=> D-Xylulose5-phosphate + alpha-D-Ribose 5-phosphate. EC 2.2.1.1; dG'0 0.3 +/- 0.3 kcal/mol (openTECR)
25. D-Xylulose 5-phosphate D-glyceraldehyde-3-phosphate-lyase (adding phosphate; acetyl-phosphate-forming) (rxn01187): Phosphate + D-Xylulose5-phosphate => H2O + Glyceraldehyde3-phosphate + Acetylphosphate. EC 4.1.2.22, 4.1.2.9; dG'0 -12.5 +/- 0.4 kcal/mol (eQuilibrator)
26. D-Fructose 6-phosphate:D-glyceraldehyde-3-phosphate glycolaldehyde transferase (rxn00785): D-fructose-6-phosphate + Glyceraldehyde3-phosphate <=> D-Xylulose5-phosphate + D-Erythrose4-phosphate. EC 2.2.1.1; dG'0 1.8 +/- 0.4 kcal/mol (openTECR)
27. D-Ribulose-5-phosphate 3-epimerase (rxn01116): D-Ribulose5-phosphate <=> D-Xylulose5-phosphate. EC 5.1.3.1; dG'0 -0.2 +/- 0.3 kcal/mol (openTECR)
28. D-fructose-6-phosphate D-erythrose-4-phosphate-lyase (adding phosphate; acetyl-phosphate-forming) (rxn15060): Phosphate + beta-D-Fructose 6-phosphate => H2O + Acetylphosphate + D-Erythrose4-phosphate. EC 4.1.2.22; dG'0 -11.5 +/- 0.6 kcal/mol (eQuilibrator)
29. ATP:sedoheptulose 7-phosphate (rxn15272): ATP + beta-D-Sedoheptulose <=> ADP + H+ + Sedoheptulose7-phosphate. EC 2.7.1.14; dG'0 -2.0 +/- 0.7 kcal/mol (eQuilibrator)
30. D-ribose-5-phosphate aldose-ketose-isomerase (rxn15114): alpha-D-Ribose 5-phosphate <=> D-Ribulose5-phosphate. EC 5.3.1.6; dG'0 0.7 +/- 0.3 kcal/mol (openTECR)